Relations of Homo sapiens SLC17A8 in HumanCyc, through Pathway Commons
These relations were computed from reaction records, so a cited paper may support only one of the underlying steps.

SLC17A8 catalyses a step that follows the step catalysed by AADAT [PMID 12126930, 18620547]; AASS [PMID 235294, 1169916, 10775527]; ABAT [PMID 7851425, 11238307]; ALDH4A1 [PMID 3944130, 8621661, 22516612]; ASNS [PMID 2564390, 2886907, 8632143, 11432869, 11698620, 12151341 and 3 more]; BCAT1 [PMID 6933702, 8632143, 9165094, 11432869, 11698620, 12151341 and 4 more]; BCAT2 [PMID 6933702, 11170829]; CAD [PMID 19472, 4684686, 8619816, 8632143, 11432869, 11698620 and 4 more]; CISD1 [PMID 36194135]; CTPS1 [PMID 8632143, 10899599, 11698620, 12151341, 16179339, 16820675 and 1 more]; CTPS2 [PMID 8632143, 10899599, 11432869, 11698620, 12151341, 12811560 and 4 more]; FTCD [PMID 7901203, 8632143, 10773664, 11432869, 11698620, 12151341 and 4 more]; GFPT1 [PMID 1460020, 8632143, 10198162, 11432869, 11698620, 11842094 and 5 more]; GFPT2 [PMID 1460020, 8632143, 10198162, 11432869, 11698620, 11842094 and 5 more]; GGT5 [PMID 9080, 19463, 2573352, 8632143, 8813074, 11698620 and 7 more]; GLS [PMID 10719215]; GLS2 [PMID 17267261]; GMPS [PMID 7706277, 8089153, 8632143, 11432869, 11698620, 12151341 and 4 more]; GOT1 [PMID 2225456, 2241899, 3346220, 6930651, 7113743, 7460273 and 10 more]; GOT1L1; GOT2 [PMID 17442055, 21998747]; GPT [PMID 1931970, 11432869, 11863375, 12811560, 15383652]; GPT2 [PMID 11432869, 11863375, 12811560, 15383652]; KYAT1 [PMID 8908429, 10559215, 10756023, 11432869, 12811560, 13357462 and 3 more]; KYAT3.
SLC17A8 catalyses a step that follows the step catalysed by NADSYN1 [PMID 8632143, 11432869, 11698620, 12151341, 12547821, 12811560 and 2 more]; OPLAH [PMID 8632143, 9516961, 9751079, 11432869, 11698620, 12151341 and 4 more]; PFAS [PMID 8110788, 8632143, 11698620, 12151341, 18388293, 18674745]; PPAT [PMID 762062, 4348202, 4726295, 8106516, 8380692, 8632143 and 8 more]; PSAT1 [PMID 12633500]; SLC1A1 [PMID 7914198, 8632143, 11242046, 11432869, 11698620, 12151341 and 6 more]; SLC1A2 [PMID 7521911, 8632143, 11242046, 11432869, 11698620, 12151341 and 7 more]; SLC1A3 [PMID 8632143, 11242046, 11698620, 12151341, 14730707, 16116111 and 2 more]; SLC1A6 [PMID 8632143, 11242046, 11432869, 11698620, 12151341, 12811560 and 5 more]; TAT [PMID 6128088, 7999802, 8632143, 11698620, 12151341, 16602095 and 3 more].
SLC17A8 controls transport of the chemical L-glutamate(1-) [PMID 8632143, 11432869, 11698620, 12151341, 12811560, 15383652].